Working model of the role of lysophosphatidic acid (LPA) at the maternal-conceptus interface in pigs
Endometrial response to conceptus-derived estrogen and interleukin-1β at the time of implantation in pigs. Hakhyun Ka, et al. J Anim Sci Biotechnol. 2018;9:44. PMC5989395, F2

Working model of the role of lysophosphatidic acid (LPA) at the maternal-conceptus interface in pigs. Estrogen of conceptus origin induces endometrial epithelial expression of LPA receptor 3 (LPAR3), and ectonucleotide pyrophosphatase/phosphodiesterase 2 (ENPP2) activates endometrial production of LPA. LPAs secreted into the uterine lumen act on endometrial luminal (LE) and glandular epithelial (GE) cells to increase the expression of prostaglandin (PG)-endoperoxide synthase 2 (PTGS2), which in turn acts on the production of PGF2α and PGE2. LPAs also act on the conceptus trophectoderm to activate the extracellular signal-regulated kinases 1/2 (ERK1/2) and p90 ribosomal S6 kinase (P90RSK) signaling pathway and the p38 mitogen-activated protein kinase (MAPK) signaling pathway, which induces the expression of urokinase-type plasminogen activator (PLAU) and PTGS2

Text mining of the figure suggests these Homo sapiens genes: PTGS2, PLAU, PGF, ENPP2, LPA, LPAR3
